# SNX complex (SNX1a, SNX2, SNX4, EGFR)

Organism: Homo sapiens

## Subunits
Epidermal growth factor receptor (EGFR, UniProt P00533), EC 2.7.10.1. Isoform 2 may act as an antagonist of EGF action
Sorting nexin-1 (SNX1, UniProt Q13596). Involved in several stages of intracellular trafficking. Interacts with membranes containing phosphatidylinositol 3-phosphate (PtdIns(3P)) or phosphatidylinositol 3,5-bisphosphate (PtdIns(3,5)P2) (PubMed:12198132). Acts in part as component of the retromer membrane-deforming SNX-BAR subcomplex. The SNX-BAR retromer mediates retrograde transport of cargo proteins from endosomes to the trans-Golgi network (TGN) and is involved in endosome-to-plasma membrane transport for cargo protein recycling. The SNX-BAR subcomplex functions to deform the donor membrane into a tubular profile called endosome-to-TGN transport carrier (ETC) (Probable). Can sense membrane curvature and has in vitro vesicle-to-membrane remodeling activity (PubMed:19816406, PubMed:23085988). Involved in retrograde endosome-to-TGN transport of lysosomal enzyme receptors (IGF2R, M6PR and SORT1) and Shiginella dysenteria toxin stxB. Plays a role in targeting ligand-activated EGFR to the lysosomes for degradation after endocytosis from the cell surface and release from the Golgi (PubMed:12198132, PubMed:15498486, PubMed:17550970, PubMed:17101778, PubMed:18088323, PubMed:21040701). Involvement in retromer-independent endocytic trafficking of P2RY1 and lysosomal degradation of protease-activated receptor-1/F2R (PubMed:16407403, PubMed:20070609). Promotes KALRN- and RHOG-dependent but retromer-independent membrane remodeling such as lamellipodium formation; the function is dependent on GEF activity of KALRN (PubMed:20604901). Required for endocytosis of DRD5 upon agonist stimulation but not for basal receptor trafficking (PubMed:23152498).
Sorting nexin-2 (SNX2, UniProt O60749). Involved in several stages of intracellular trafficking. Interacts with membranes containing phosphatidylinositol 3-phosphate (PtdIns(3P)) or phosphatidylinositol 3,5-bisphosphate (PtdIns(3,5)P2) (PubMed:16179610). Acts in part as component of the retromer membrane-deforming SNX-BAR subcomplex (PubMed:17101778). The SNX-BAR retromer mediates retrograde transport of cargo proteins from endosomes to the trans-Golgi network (TGN) and is involved in endosome-to-plasma membrane transport for cargo protein recycling. The SNX-BAR subcomplex functions to deform the donor membrane into a tubular profile called endosome-to-TGN transport carrier (ETC) (Probable). Can sense membrane curvature and has in vitro vesicle-to-membrane remodeling activity (PubMed:23085988). Required for retrograde endosome-to-TGN transport of TGN38 (PubMed:20138391). Promotes KALRN- and RHOG-dependent but retromer-independent membrane remodeling such as lamellipodium formation; the function is dependent on GEF activity of KALRN (PubMed:20604901).
Sorting nexin-4 (SNX4, UniProt O95219). May be involved in several stages of intracellular trafficking. Plays a role in recycling endocytosed transferrin receptor and prevent its degradation.